Drug: Lasofoxifene tartrate (JAN/USAN)
KEGG drug D04672

Properties
* Formula: C28H31NO2. C4H6O6
* Exact mass: 563.2519
* Mol weight: 563.64

Efficacy
* Osteoporosis agent, Selective estrogen receptor modulator (SERM)

Targets
* NR3A (ESR)

Pathways of the targets
* Estrogen signaling pathway (hsa04915)
* Endocrine and other factor-regulated calcium reabsorption (hsa04961)

Class
* Hormonal agent
* DG01619  Estrogen receptor antagonist/modulator
* DG01621  Selective estrogen receptor modulator

Classification
* Anatomical Therapeutic Chemical (ATC) classification > G GENITO URINARY SYSTEM AND SEX HORMONES > G03 SEX HORMONES AND MODULATORS OF THE GENITAL SYSTEM > G03X OTHER SEX HORMONES AND MODULATORS OF THE GENITAL SYSTEM > G03XC Selective estrogen receptor modulators > G03XC03 Lasofoxifene
* Drug groups > Hormonal agent > DG01619  Estrogen receptor antagonist/modulator > DG01621  Selective estrogen receptor modulator
* Target-based classification of drugs > Nuclear receptors > Estrogen like receptors > Estrogen receptor > NR3A (ESR)

Comment
* Clomifene, tamoxifen derivative
* Treatment and prevention of osteoporosis and breast cancer, reduction of cardiovascular risk
* ATC code: G03XC03

Cross-references
* CAS: 190791-29-8
* PubChem: 47206511
* LigandBox: D04672
* NIKKAJI: J2.113.260H
